9-hydroxyellipticine
organism not stated, Comparative Toxicogenomics Database, MeSH C008009

9-hydroxyellipticine results in decreased activity of protein:
- TOP2A (PMID 23293027)
